TWF1: innate immunity interactions
Curated in InnateDB. Organism: Homo sapiens.

- APP interacts with TWF1 (physical association). protein array, PMID 21832049